A glycan

Properties:
* Mass: 1594.4 (Ser)
* Composition: (Gal)2 (GlcA)3 (GlcNAc)3 (Xyl)1 (Ser)1

This glycan is (Gal)2 (GlcA)3 (GlcNAc)3 (Xyl)1 (Ser)1.
KEGG glycan G13062
